Caption: . Revised and Proposed Structures and the Biosynthetic Pathway of Yaoshanenolides A and B.
Paper: Four-Step Total Synthesis of (+)-Yaoshanenolides A and B. Sagar S. Thorat, et al. ACS Omega. 2018 Jun 30;3(6):7036-7045. PMC6644681, Scheme 1
Pathway figure: Four-Step Total Synthesis of (+)-Yaoshanenolides A and B
